Bcl2 (MGI:MGI:88138)
GO-CAM causal activity model. Organism: Mus musculus.

Annotated activities:
- Bcl2 acts causally upstream of or within CD8-positive, alpha-beta T cell lineage commitment (occurs in thymus; results in commitment to CD8-positive, alpha-beta T cell) [PMID 8170972]
- Bcl2 acts causally upstream of or within neuron apoptotic process [PMID 10762311]
- Bcl2 acts causally upstream of or within regulation of calcium ion transport [PMID 8022822]
- Bcl2 acts causally upstream of or within digestive tract morphogenesis [PMID 7812968]
- Bcl2 acts causally upstream of or within melanin metabolic process (occurs in hair follicle) [PMID 11709185]
- Bcl2 acts causally upstream of or within spleen development (results in development of spleen) [PMID 15818405]
- Bcl2 acts causally upstream of or within T cell homeostasis (acts on population of B cell) [PMID 7650488]
- Bcl2 acts causally upstream of or within negative regulation of apoptotic process [PMID 10200548, PMID 10321489, PMID 10602483, PMID 1373874, PMID 14551195, PMID 14660795, PMID 15776018, PMID 17068116, PMID 17267035, PMID 22709692, PMID 7650367, PMID 7751019, PMID 7772249, PMID 7834747, PMID 7840250, PMID 8050499, PMID 8080725, PMID 8170972, PMID 8313913, PMID 8623928, PMID 8663032, PMID 8760259, PMID 9153592, PMID 9374413, PMID 9560217, PMID 9681465]
- Bcl2 acts causally upstream of or within regulation of gene expression (occurs in renal proximal tubule; input Itgb1) [PMID 15292044]
- Bcl2 acts causally upstream of or within regulation of cell-matrix adhesion [PMID 15292044]
- Bcl2 acts causally upstream of or within negative regulation of neuron apoptotic process (occurs in cochlea) [PMID 11027399]
- Bcl2 acts causally upstream of or within ovarian follicle development (results in development of ovary primordial follicle) [PMID 7628407]
- Bcl2 acts causally upstream of or within immune system development [PMID 7812968, PMID 8372353]
- Bcl2 acts causally upstream of or within cell morphogenesis [PMID 10193316]
- Bcl2 acts causally upstream of or within apoptotic process (occurs in B cell; occurs in thymus) [PMID 8372353]
- Bcl2 acts causally upstream of or within animal organ morphogenesis [PMID 8170972]
- Bcl2 acts causally upstream of or within mesenchymal cell development (occurs in nephron; results in development of mesenchymal stem cell) [PMID 8623928]
- Bcl2 acts causally upstream of or within hemopoiesis [PMID 7812968]
- Bcl2 acts causally upstream of or within negative regulation of cell growth [PMID 12855558]
- Bcl2 acts causally upstream of or within response to xenobiotic stimulus [PMID 8949945]
- Bcl2 acts causally upstream of or within T cell differentiation in thymus (occurs in thymus; results in acquisition of features of T cell) [PMID 8170972]
- Bcl2 acts causally upstream of or within axonogenesis [PMID 9009190]
- Bcl2 acts causally upstream of or within negative regulation of G1/S transition of mitotic cell cycle [PMID 12855558, PMID 14660795]
- Bcl2 acts causally upstream of or within gland morphogenesis [PMID 7812968]
- Bcl2 acts causally upstream of or within ear development [PMID 11709185]
- Bcl2 acts causally upstream of or within negative regulation of retinal cell programmed cell death [PMID 10321489]
- Bcl2 acts causally upstream of or within melanocyte differentiation (occurs in coat hair follicle; results in acquisition of features of melanocyte) [PMID 11709185]
- Bcl2 acts causally upstream of or within regulation of catalytic activity [PMID 9681465]
- Bcl2 acts causally upstream of or within peptidyl-threonine phosphorylation [PMID 14660795]
- Bcl2 acts causally upstream of or within renal system process (occurs in metanephros) [PMID 8760259]
- Bcl2 acts causally upstream of or within ossification [PMID 10193316]
- Bcl2 acts causally upstream of or within intrinsic apoptotic signaling pathway in response to DNA damage [PMID 15983387]
- Bcl2 acts causally upstream of or within response to gamma radiation (occurs in B cell; occurs in spleen) [PMID 8372353]
- Bcl2 acts causally upstream of or within kidney development (results in development of metanephros) [PMID 11709185, PMID 16672320, PMID 7840250, PMID 8760259, PMID 9950951]
- Bcl2 acts causally upstream of or within protein polyubiquitination [PMID 16717086]
- Bcl2 acts causally upstream of or within regulation of apoptotic process (occurs in spleen) [PMID 15818405]
- Bcl2 acts causally upstream of or within negative regulation of neuron apoptotic process (occurs in cerebellum) [PMID 9681465]
- Bcl2 acts causally upstream of or within lymphocyte homeostasis (occurs in blood; acts on population of lymphocyte) [PMID 8170972]
- Bcl2 acts causally upstream of or within kidney development [PMID 11709185, PMID 15818405, PMID 16282979, PMID 7812968, PMID 9241272]
- Bcl2 acts causally upstream of or within focal adhesion assembly (occurs in renal proximal tubule) [PMID 15292044]
- Bcl2 acts causally upstream of or within response to hydrogen peroxide [PMID 12855558]
- Bcl2 acts causally upstream of or within regulation of nitrogen utilization [PMID 9241272]
- Bcl2 acts causally upstream of or within positive regulation of developmental pigmentation [PMID 10674380, PMID 9241272]
- Bcl2 acts causally upstream of or within B cell homeostasis (acts on population of B cell) [PMID 7650488, PMID 8170972]
- Bcl2 acts causally upstream of or within cochlear nucleus development (results in development of cochlea) [PMID 11027399]
- Bcl2 acts causally upstream of or within response to acid chemical (input kainic acid) [PMID 7675327]
- Bcl2 acts causally upstream of or within B cell differentiation (results in acquisition of features of B cell) [PMID 8170972]
- Bcl2 acts causally upstream of or within intrinsic apoptotic signaling pathway in response to oxidative stress [PMID 12855558]
- Bcl2 acts causally upstream of or within behavioral fear response [PMID 16095731]
- Bcl2 acts causally upstream of or within branching involved in ureteric bud morphogenesis [PMID 14699151, PMID 16672320]
- Bcl2 acts causally upstream of or within kidney development (results in development of nephron) [PMID 11709185, PMID 16672320]
- Bcl2 acts causally upstream of or within homeostasis of number of cells within a tissue (occurs in guard hair) [PMID 16427619]
- Bcl2 acts causally upstream of or within negative regulation of neuron apoptotic process (occurs in face) [PMID 7472523]
- Bcl2 acts causally upstream of or within lymphocyte homeostasis (occurs in lymph node; acts on population of lymphocyte) [PMID 8170972]
- Bcl2 acts causally upstream of or within developmental growth [PMID 15818405]
- Bcl2 acts causally upstream of or within protein dephosphorylation [PMID 16717086]
- Bcl2 acts causally upstream of or within ear development (results in development of ear) [PMID 8170972]
- Bcl2 acts causally upstream of or within response to toxic substance [PMID 10602483, PMID 16717086]
- Bcl2 acts causally upstream of or within negative regulation of myeloid cell apoptotic process [PMID 9202146]
- Bcl2 acts causally upstream of or within B cell proliferation [PMID 1373874]
- Bcl2 acts causally upstream of or within regulation of glycoprotein biosynthetic process [PMID 15292044]
- Bcl2 acts causally upstream of or within thymus development (results in development of thymus) [PMID 15818405, PMID 9241272]
- Bcl2 acts causally upstream of or within cell-cell adhesion [PMID 15292044]
- Bcl2 acts causally upstream of or within reactive oxygen species metabolic process (occurs in myeloid cell) [PMID 12855558]
- Bcl2 acts causally upstream of or within homeostasis of number of cells within a tissue (occurs in thymus) [PMID 9241272]
- Bcl2 acts causally upstream of or within metanephros development (results in development of metanephros) [PMID 7840250]
- Bcl2 acts causally upstream of or within negative regulation of mitotic cell cycle [PMID 9241272]
- Bcl2 acts causally upstream of or within T cell differentiation (results in acquisition of features of T cell) [PMID 8170972]
- Bcl2 acts causally upstream of or within leukocyte homeostasis (occurs in lymph node) [PMID 9028316]
- Bcl2 acts causally upstream of or within response to oxidative stress [PMID 12855558]
- Bcl2 acts causally upstream of or within extrinsic apoptotic signaling pathway via death domain receptors [PMID 10597216]
- Bcl2 acts causally upstream of or within reactive oxygen species metabolic process (occurs in brain) [PMID 9681465]
- Bcl2 acts causally upstream of or within regulation of gene expression (occurs in renal proximal tubule; input Itga5) [PMID 15292044]
- Bcl2 acts causally upstream of or within response to steroid hormone [PMID 8170972]
- Bcl2 acts causally upstream of or within cellular response to glucose starvation [PMID 7595537]
- Bcl2 acts causally upstream of or within apoptotic process (occurs in bone marrow; occurs in T cell) [PMID 8372353]
- Bcl2 acts causally upstream of or within lymphocyte homeostasis (acts on population of T cell) [PMID 11709185]
- Bcl2 acts causally upstream of or within regulation of gene expression (occurs in renal proximal tubule; input Itga3) [PMID 15292044]
- Bcl2 acts causally upstream of or within metanephros development (results in development of early nephron) [PMID 8623928]
- Bcl2 acts causally upstream of or within oocyte development (occurs in ovary primordial follicle; results in development of oocyte) [PMID 7628407]
- Bcl2 acts causally upstream of or within B cell differentiation (occurs in bone marrow) [PMID 9028316]
- Bcl2 acts causally upstream of or within B cell lineage commitment (occurs in bone marrow; results in commitment to B cell) [PMID 8788039]
- Bcl2 acts causally upstream of or within positive regulation of smooth muscle cell migration [PMID 17382917]
- Bcl2 acts causally upstream of or within extrinsic apoptotic signaling pathway in absence of ligand [PMID 12082633]
- Bcl2 acts causally upstream of or within intrinsic apoptotic signaling pathway in response to endoplasmic reticulum stress [PMID 15776018]
- Bcl2 acts causally upstream of or within male gonad development (results in development of seminiferous tubule) [PMID 9241272]
- Bcl2 acts causally upstream of or within actin filament organization (occurs in metanephros) [PMID 9950951]
- Bcl2 acts causally upstream of or within axon regeneration (occurs in retina) [PMID 9009190]
- Bcl2 acts causally upstream of or within response to gamma radiation (occurs in stomach epithelium) [PMID 17068116]
- Bcl2 acts causally upstream of or within positive regulation of cell population proliferation [PMID 8084613]
- Bcl2 acts causally upstream of or within intracellular calcium ion homeostasis [PMID 7945396]
- Bcl2 acts causally upstream of or within negative regulation of ossification [PMID 9008714]
- Bcl2 acts causally upstream of or within regulation of apoptotic process [PMID 8918887]
- Bcl2 acts causally upstream of or within regulation of gene expression (occurs in myeloid cell; input Sod1) [PMID 12855558]
- Bcl2 acts causally upstream of or within apoptotic process (occurs in thymus; occurs in T cell) [PMID 8372353]
- Bcl2 acts causally upstream of or within reactive oxygen species metabolic process [PMID 10726970]
- Bcl2 acts causally upstream of or within developmental pigmentation [PMID 11709185, PMID 8170972]
- Bcl2 acts causally upstream of or within response to ischemia [PMID 10488913]
- Bcl2 acts causally upstream of or within cellular response to hypoxia [PMID 7595537]
- Bcl2 acts causally upstream of or within response to UV-B [PMID 10200548]
- Bcl2 acts causally upstream of or within obsolete cellular response to organic substance [PMID 12606450]
- Bcl2 acts causally upstream of or within regulation of protein localization [PMID 9950951]
- Bcl2 acts causally upstream of or within glomerulus development (results in development of glomerular tuft) [PMID 8623928]
- Bcl2 acts causally upstream of or within CD8-positive, alpha-beta T cell lineage commitment (occurs in spleen; results in commitment to CD8-positive, alpha-beta T cell) [PMID 8170972]
- Bcl2 acts causally upstream of or within response to gamma radiation (occurs in small intestine) [PMID 10815637]
- Bcl2 acts causally upstream of or within negative regulation of calcium ion transport into cytosol [PMID 15613488]
- Bcl2 acts causally upstream of or within T cell lineage commitment (occurs in spleen; occurs in T cell) [PMID 8788039]
- Bcl2 acts causally upstream of or within post-embryonic development [PMID 10674380, PMID 11709185, PMID 7812968, PMID 8170972, PMID 8755480, PMID 9241272]
- Bcl2 acts causally upstream of or within cell population proliferation (acts on population of neuron) [PMID 10762311]
- Bcl2 acts causally upstream of or within response to xenobiotic stimulus (occurs in embryo) [PMID 9098922]
- Bcl2 acts causally upstream of or within negative regulation of cell migration [PMID 15292044]
- Bcl2 acts causally upstream of or within T cell homeostasis (occurs in lymph node; acts on population of memory T cell) [PMID 17591857]
- Bcl2 acts causally upstream of or within apoptotic process [PMID 8022822, PMID 8949945]
- Bcl2 acts causally upstream of or within endoplasmic reticulum calcium ion homeostasis (occurs in fibroblast) [PMID 15613488]
- Bcl2 acts causally upstream of or within negative regulation of apoptotic signaling pathway [PMID 11546872]
- Bcl2 acts causally upstream of or within regulation of protein stability [PMID 14660795]
- Bcl2 acts causally upstream of or within regulation of gene expression (occurs in myeloid cell; input Cat) [PMID 12855558]
- Bcl2 acts causally upstream of or within apoptotic process (occurs in blood; occurs in lymphocyte) [PMID 8170972]
- Bcl2 acts causally upstream of or within lymphocyte homeostasis (acts on population of B cell) [PMID 11709185]
- Bcl2 acts causally upstream of or within apoptotic process (occurs in B cell; occurs in bone marrow) [PMID 8372353]
- Bcl2 acts causally upstream of or within metanephros development (results in development of cap mesenchyme) [PMID 7840250]
- Bcl2 acts causally upstream of or within response to glucocorticoid [PMID 8313913, PMID 8372353]
- Bcl2 acts causally upstream of or within negative regulation of cell population proliferation [PMID 8663032]
- Bcl2 acts causally upstream of or within response to cytokine (occurs in myeloid cell) [PMID 12855558]
- Bcl2 acts causally upstream of or within positive regulation of skeletal muscle fiber development [PMID 11146504]
- Bcl2 acts causally upstream of or within regulation of programmed cell death [PMID 16672320]
- Bcl2 acts causally upstream of or within pigment granule organization (occurs in melanocyte; occurs in hair follicle) [PMID 8758925]
- Bcl2 acts causally upstream of or within organ growth (occurs in metanephros) [PMID 8623928]
- Bcl2 acts causally upstream of or within regulation of cell cycle (occurs in skin; occurs in epidermal cell) [PMID 10200548]
- Bcl2 acts causally upstream of or within negative regulation of osteoblast proliferation [PMID 10193316]
- Bcl2 acts causally upstream of or within lymphocyte homeostasis (occurs in thymus; acts on population of lymphocyte) [PMID 8170972]
- Bcl2 acts causally upstream of or within positive regulation of cell growth [PMID 8022822]
- Bcl2 acts causally upstream of or within negative regulation of neuron apoptotic process [PMID 7546744, PMID 8625820]
- Bcl2 acts causally upstream of or within negative regulation of neuron apoptotic process (occurs in trigeminal ganglion) [PMID 10762311]
- Bcl2 acts causally upstream of or within response to gamma radiation (occurs in spleen; occurs in T cell) [PMID 8372353]
- Bcl2 acts causally upstream of or within positive regulation of peptidyl-serine phosphorylation [PMID 15613488]
- Bcl2 acts causally upstream of or within positive regulation of catalytic activity [PMID 17382917]
- Bcl2 acts causally upstream of or within peptidyl-serine phosphorylation [PMID 14660795]
- Bcl2 acts causally upstream of or within T cell homeostasis (acts on population of T cell) [PMID 8170972]
- Bcl2 acts causally upstream of or within T cell differentiation [PMID 9215624]
- Bcl2 acts causally upstream of or within apoptotic mitochondrial changes [PMID 14707049]
- Bcl2 acts causally upstream of or within neuron apoptotic process (occurs in cervical ganglion; occurs in neuron) [PMID 7546744]
- Bcl2 acts causally upstream of or within leukocyte homeostasis (occurs in thymus) [PMID 9028316]
- Bcl2 acts causally upstream of or within positive regulation of neuron maturation [PMID 9547242]
- Bcl2 acts causally upstream of or within positive regulation of multicellular organism growth [PMID 11709185]
- Bcl2 acts causally upstream of or within regulation of developmental pigmentation [PMID 15818405]
- Bcl2 acts causally upstream of or within organ growth [PMID 7812968]
- Bcl2 acts causally upstream of or within T cell homeostasis (occurs in spleen; acts on population of memory T cell) [PMID 17591857]
- Bcl2 acts causally upstream of or within lymphoid progenitor cell differentiation (results in acquisition of features of hematopoietic stem cell) [PMID 9028316]
- Bcl2 acts causally upstream of or within ureteric bud development [PMID 8623928]
- Bcl2 acts causally upstream of or within negative regulation of extrinsic apoptotic signaling pathway in absence of ligand [GO_REF:0000008]
- Bcl2 acts causally upstream of or within lymphocyte homeostasis (occurs in spleen; acts on population of lymphocyte) [PMID 8170972]
- Bcl2 acts causally upstream of or within negative regulation of neuron apoptotic process (occurs in inferior vagus ganglion) [PMID 10762311]
- Bcl2 acts causally upstream of or within lymphocyte homeostasis [PMID 11709185]
- Bcl2 acts causally upstream of or within T cell homeostasis (occurs in thymus; acts on population of memory T cell) [PMID 17591857]
- Bcl2 acts causally upstream of or within response to cytokine [PMID 9184696]
- Bcl2 acts causally upstream of or within lymphocyte homeostasis (acts on population of lymphocyte) [PMID 15818405]
- Bcl2 acts causally upstream of or within melanocyte differentiation (results in acquisition of features of melanocyte) [PMID 12086670]
- Bcl2 acts causally upstream of or within positive regulation of melanocyte differentiation (occurs in guard hair) [PMID 16427619]
- Bcl2 acts causally upstream of or within T cell differentiation in thymus [PMID 9028316]
- Bcl2 acts causally upstream of or within CD8-positive, alpha-beta T cell lineage commitment (occurs in bone marrow; results in commitment to CD8-positive, alpha-beta T cell) [PMID 8170972]
- Bcl2 acts causally upstream of or within regulation of growth [PMID 7812968, PMID 8170972]
- Bcl2 acts causally upstream of or within melanocyte differentiation (occurs in hair follicle; results in acquisition of features of melanocyte) [PMID 8758925]
- Bcl2 acts causally upstream of or within CD8-positive, alpha-beta T cell lineage commitment (occurs in lymph node; results in commitment to CD8-positive, alpha-beta T cell) [PMID 8170972]
- Bcl2 acts causally upstream of or within response to gamma radiation (occurs in blood; occurs in T cell) [PMID 8170972]
- Bcl2 acts causally upstream of or within focal adhesion assembly (occurs in collecting duct) [PMID 15292044]
- Bcl2 acts causally upstream of or within regulation of gene expression (occurs in renal proximal tubule; input Itga6) [PMID 15292044]
- Bcl2 has protein binding; input Bmf [PMID 11546872]
- Bcl2 has protein binding; input Hsp90ab1 [PMID 17475835]
- Bcl2 has protein binding; input Ppp2r1a; occurs in brain [PMID 16717086]
- Bcl2 has protein binding; input Itm2b [PMID 12082633]
- Bcl2 has protein binding; input Bax [PMID 10582606, PMID 11226327]
- Bcl2 has protein binding; input Bid [PMID 8918887]
- Bcl2 has protein binding; input Itpr1 [PMID 15613488]
- Bcl2 has protein binding; input Bad [PMID 7834748]
- Bcl2 has protein binding; input Atad5 [PMID 15983387]
- Bcl2 has protein phosphatase 2A binding; occurs in brain [PMID 16717086]
- Bcl2 has protein phosphatase binding; occurs in brain [PMID 12617961]
- Bcl2 has transcription factor binding; input Myc; occurs in smooth muscle cell; occurs in thoracic aorta [PMID 17382917]
Other statements:
- Bcl2 (located in cytoplasm (part of Purkinje cell; part of cerebellum)) [PMID 7563251]
- Bcl2 (located in cytoplasm (part of brain venous system)) [PMID 8030757]
- Bcl2 (located in cytoplasm (part of brain)) [PMID 8030757]
- Bcl2 (located in cytoplasm (part of hippocampus; part of pyramidal neuron)) [PMID 7675327]
- Bcl2 (located in cytoplasm) [PMID 7546744]
- Bcl2 (located in cytosol (part of brain venous system)) [PMID 8030757]
- Bcl2 (located in cytosol (part of brain)) [PMID 8030757]
- Bcl2 (located in cytosol) [PMID 12050152]
- Bcl2 (located in cytosol) [PMID 14551195]
- Bcl2 (located in endoplasmic reticulum (part of brain venous system)) [PMID 8030757]
- Bcl2 (located in endoplasmic reticulum (part of brain)) [PMID 8030757]
- Bcl2 (located in endoplasmic reticulum membrane (part of fibroblast)) [PMID 15613488]
- Bcl2 (located in intracellular anatomical structure (part of T cell; part of thymus)) [PMID 9252127]
- Bcl2 (located in intracellular anatomical structure (part of chondrocyte)) [PMID 9008714]
- Bcl2 (located in intracellular anatomical structure) [PMID 11146504]
- Bcl2 (located in membrane (part of brain venous system)) [PMID 8030757]
- Bcl2 (located in membrane (part of brain)) [PMID 8030757]
- Bcl2 (located in membrane) [PMID 7896880]
- Bcl2 (located in mitochondrial membrane (part of neuron; part of sympathetic nervous system)) [PMID 11980919]
- Bcl2 (located in mitochondrion (part of brain)) [PMID 14651853]
- Bcl2 (located in mitochondrion (part of brain; part of astrocyte)) [PMID 7953633]
- Bcl2 (located in mitochondrion (part of brain; part of neuron)) [PMID 7953633]
- Bcl2 (located in mitochondrion (part of liver)) [PMID 14651853]
- Bcl2 (located in mitochondrion (part of metanephros)) [PMID 14651853]
- Bcl2 (located in mitochondrion) [PMID 12420306]
- Bcl2 (located in mitochondrion) [PMID 18614015]
- Bcl2 (located in mitochondrion) [PMID 7896880]
- Bcl2 (located in mitochondrion) [PMID 7945396]
- Bcl2 (located in myelin sheath (part of astrocyte; part of brain)) [PMID 7953633]
- Bcl2 (located in myelin sheath (part of neuron; part of brain)) [PMID 7953633]
- Bcl2 (located in nuclear membrane (part of brain venous system)) [PMID 8030757]
- Bcl2 (located in nuclear membrane (part of brain)) [PMID 8030757]
- Bcl2 (located in nucleus (part of brain venous system)) [PMID 8030757]
- Bcl2 (located in nucleus (part of brain)) [PMID 8030757]
- Bcl2 (located in nucleus (part of brain; part of astrocyte)) [PMID 7953633]
- Bcl2 (located in nucleus (part of brain; part of neuron)) [PMID 7953633]
- Bcl2 (located in nucleus) [PMID 7546744]
- Bcl2 (located in nucleus) [PMID 7896880]
- Bcl2 (located in nucleus) [PMID 7945396]